One subsystem of Koduru2022 - Lactobacillus salivarius ATCC 11741 (BioModels MODEL2210190008), a genome-scale metabolic model of Ligilactobacillus salivarius DSM 20555 = ATCC 11741: 19 reactions and 14 genes.

reaction | equation | compartment | EC | gene rule | PMID
acetyl-diaminopimelate deacetylase | N6-Acetyl-LL-2,6-diaminoheptanedioate + H2O + H+ → LL-2,6-Diaminoheptanedioate + Acetate | cytoplasm | 3.5.1.47 | COBRAProtein39 | -
diaminopimelate epimerase | LL-2,6-Diaminoheptanedioate ⇌ meso-2,6-Diaminoheptanedioate | cytoplasm | 5.1.1.7 | COBRAProtein143 | -
diaminopimelate decarboxylase | meso-2,6-Diaminoheptanedioate + H+ → CO2 + L-Lysine | cytoplasm | 4.1.1.20 | COBRAProtein142 | -
UDP-N-acetylmuramoyl-L-alanyl-D-glutamyl-meso-2,6-diaminopimelate synthetase | meso-2,6-Diaminoheptanedioate + ATP + UDP-N-acetylmuramoyl-L-alanyl-D-glutamate → ADP + H+ + Phosphate + UDP-N-acetylmuramoyl-L-alanyl-D-gamma-glutamyl-meso-2,6-diaminopimelate | cytoplasm | 6.3.2.13 | COBRAProtein468 | -
N6 Acetyl LL 2 6 diaminoheptanedioate amidohydrolase | H2O + N6-Acetyl-LL-2,6-diaminoheptanedioate ⇌ LL-2,6-Diaminoheptanedioate + Acetate | cytoplasm | 3.5.1.47 | COBRAProtein39 | -
acetyldiaminopimelate transaminase | 2-Oxoglutarate + N6-Acetyl-LL-2,6-diaminoheptanedioate + H+ ⇌ N-Acetyl-L-2-amino-6-oxopimelate + L-Glutamate | cytoplasm | 1.7.1.7 | - | -
apolipoprotein N-acyl transferase | Acetyl-CoA + H2O + 2,3,4,5-Tetrahydrodipicolinate ⇌ N-Acetyl-L-2-amino-6-oxopimelate + CoA | cytoplasm | 2.3.1.89 | COBRAProtein64 | -
succinyldiaminopimelate transaminase | 2-Oxoglutarate + N-Succinyl-LL-2,6-diaminoheptanedioate ⇌ L-Glutamate + N-Succinyl-2-L-amino-6-oxoheptanedioate | cytoplasm | 2.6.1.17 | COBRAProtein327 | -
R04467 | 2-Oxoglutarate + N6-Acetyl-LL-2,6-diaminoheptanedioate ⇌ L-Glutamate + N-Acetyl-L-2-amino-6-oxopimelate | cytoplasm | 2.6.1.- | COBRAProtein492 or COBRAProtein54 | -
Acetyl CoA L 2 3 4 5 tetrahydrodipicolinate N2 acetyltransferase | Acetyl-CoA + H2O + 2,3,4,5-Tetrahydrodipicolinate ⇌ CoA + N-Acetyl-L-2-amino-6-oxopimelate | cytoplasm | 2.3.1.89 | COBRAProtein64 | -
aspartate kinase | L-Aspartate + ATP ⇌ 4-Phospho-L-aspartate + ADP | cytoplasm | 2.7.2.4 | COBRAProtein76 | -
aspartate-semialdehyde dehydrogenase | L-Aspartate 4-semialdehyde + NADP+ + Phosphate ⇌ 4-Phospho-L-aspartate + H+ + NADPH | cytoplasm | 1.2.1.11 | COBRAProtein69 | -
succinyl-diaminopimelate desuccinylase | H2O + N-Succinyl-LL-2,6-diaminoheptanedioate → LL-2,6-Diaminoheptanedioate + Succinate | cytoplasm | 3.5.1.18 | COBRAProtein441 | -
2,3,4,5-Tetrahydrodipicolinate:NAD+ oxidoreductase | 2,3-Dihydrodipicolinate + H+ + NADH ⇌ NAD+ + 2,3,4,5-Tetrahydrodipicolinate | cytoplasm | 1.17.1.8 | COBRAProtein151 | -
tetrahydropicolinate succinylase | H2O + Succinyl-CoA + 2,3,4,5-Tetrahydrodipicolinate → CoA + N-Succinyl-2-L-amino-6-oxoheptanedioate | cytoplasm | 2.3.1.117 | COBRAProtein64 | -
dihydrodipicolinate reductase (NADPH) | 2,3-Dihydrodipicolinate + H+ + NADPH → NADP+ + 2,3,4,5-Tetrahydrodipicolinate | cytoplasm | 1.3.1.26 | COBRAProtein151 | -
dihydrodipicolinate synthase | L-Aspartate 4-semialdehyde + Pyruvate → 2,3-Dihydrodipicolinate + 2 H2O + H+ | cytoplasm | 4.2.1.52 | COBRAProtein152 | -
homoserine dehydrogenase (NADPH) | L-Homoserine + NADP+ ⇌ L-Aspartate 4-semialdehyde + H+ + NADPH | cytoplasm | 1.1.1.3 | COBRAProtein275 | -
L Homoserine NAD oxidoreductase | L-Aspartate 4-semialdehyde + H+ + NADH ⇌ L-Homoserine + NAD+ | cytoplasm | 1.1.1.3 | COBRAProtein275 | -

Genes: COBRAProtein39, COBRAProtein64, COBRAProtein69, COBRAProtein76, COBRAProtein142, COBRAProtein143, COBRAProtein151, COBRAProtein152, COBRAProtein275, COBRAProtein441, COBRAProtein327, COBRAProtein468, COBRAProtein492, COBRAProtein54

Subsystem: Lysine biosynthesis